RAF1 homodimer
Homo sapiens, CORUM

Synonyms: CRAF homodimer
Functions: protein serine/threonine kinase activity; regulation of cell population proliferation; regulation of MAPK cascade
Drugs: Sorafenib induces BRAF/cRAF heterodimerization and cRAF dimerization (PMID: 26343583). By binding of the drug to one RAF protomer the dimerization of the other protomer is activated (PMID: 32922659; 29343524; 30679688). Encorafenib induces BRAF/cRAF heterodimerization and RAF1 dimerization (PMID: 31453322).
Cell line: HCT116 cells
Purification: split luciferase complementation
Reference: PMID 26343583

Subunits (1):
- RAF1 (Raf-1 proto-oncogene, serine/threonine kinase): RAF proto-oncogene serine/threonine-protein kinase; 2 copies
